Automatic matches of the figure's words to Mus musculus gene names (unchecked): Irf9, Stat3, Csl, Jak1, Sta

Caption: JAK/STAT signaling pathway.
Paper: Research Progress on the Regulation Mechanism of Key Signal Pathways Affecting the Prognosis of Glioma. Hao Wu, et al. Front Mol Neurosci. 2022;15:910543. PMC9354928, F10
Pathway figure: Research Progress on the Regulation Mechanism of Key Signal Pathways Affecting the Prognosis of Glioma
